Slc10a3, solute carrier family 10 (sodium/bile acid cotransporter family), member 3 (Mus musculus)

Lipid-related gene in the LIPID MAPS Proteome Database (LMP000213). Gene ID 214601. UniProt P21129.

Synonyms: DXHXS253E; DXS253Eh; DXSmhG28; P3
Alternate names: P3 protein; protein P3; solute carrier family 10 member 3; solute carrier family 10, member 3
Map Location: X A7.3 X 38.0 cM
Function: The ubiquitous expression and the conservation of the sequence in distant animal species suggest that the gene codes for a protein with housekeeping functions.
Similarity: Belongs to the bile acid:sodium symporter (BASS) (TC 2.A.28) family. {ECO:0000305}.
Subcellular Location: Membrane {ECO:0000305}; Multi-pass membrane protein {ECO:0000305}.
GO function: bile acid:sodium symporter activity (IEA)
GO process: response to organic substance (IDA); response to retinoic acid (IDA)
GO component: integral component of membrane (IEA)
Domains: Bile acid:sodium symporter/arsenical resistance protein Acr3